# Crufomate
KEGG compound C18972

Properties
- Formula: C12H19ClNO3P
- Exact mass: 291.0791
- Mol weight: 291.71

Classification
- Pesticides > Obsolete pesticides > Insecticides > Organophosphorus insecticides

Comment
- Same as: D03610

Cross-references
- CAS: 299-86-5
- PubChem: 124489644
